Organism: Homo sapiens
Category: Metabolite Pathway / Drug Action

Description
Docetaxel is a taxane/taxoid antineoplastic agent used to treat ovarian and breast cancer. In comparison to paclitaxel, docetaxel has a higher binding affinity for tubulin, specifically the beta subunit. Docetaxel binds to tubulin dimers and enhances the polymerization of microtubules which destroys the cell's ability to use its cytoskeleton in a flexible manner. This causes the formation of discrete bundles of stable microtubules and inhibits the cellular replication of cancerous cells. It is administered as an intravenous injection. Docetaxel has dose-limiting toxic properties that cause myelosuppression, neutropenia, peripheral neurotoxicity, and mucositis. Docetaxel is metabolized by CYP3A4 so patients taking docetaxel should avoid grapefruits and other drugs that interfere with CYP3A4 metabolism.

Proteins
Tubulin beta chain (TUBB, P07437); Tubulin alpha-1A chain (TUBA1A, Q71U36); Solute carrier organic anion transporter family member 1B3 (SLCO1B3, Q9NPD5)

Compounds and other labels in the diagram
Cell cycle; Docetaxel

References
PMID 7595719, PMID 11685722, PMID 29126136, PMID 10779507, PMID 11375950, PMID 16541075, PMID 23246003, PMID 26637975, PMID 6688039, PMID 3839072, PMID 11504633

Pathway: Docetaxel Action Pathway (New) (SMP0124488, PW125968)